Pathway figure: Targeting ornithine decarboxylase reverses the LIN28/Let-7 axis and inhibits glycolytic metabolism in neuroblastoma
Paper: Targeting ornithine decarboxylase reverses the LIN28/Let-7 axis and inhibits glycolytic metabolism in neuroblastoma. Ann M. Lozier, et al. Oncotarget. 2015 Jan;6(1):196-206. PMC4381588, F1
Text mining of the figure suggests these Homo sapiens genes: EIF5A, LIN28B, MYCN
Text mining of the figure suggests these Mus musculus genes: Eif5a, Lin28b, ti, Mycn

Caption: Patient treated on Phase I study of DFMO tablets with 1000mg/m2 twice daily shows reduced tumor metabolic activity after one cycle of DFMO treatment, indicated by decreased 18F-FDG uptake in tumors. After starting DFMO treatment, the patient's tumor was still present, although showed negative PET avidity. Decreased PET activity is an indication of reduced glycolytic metabolism. B) Proposed pathway of DFMO effects on LIN28/Let-7 axis and glycolytic metabolism in NB. DFMO reversibly inhibits ODC, leading to reduced hypusination of eIF5A and a reversal of the LIN28/Let-7 axis. Changes in LIN28/Let-7 axis likely contribute to reduced glycolytic metabolic activity seen in NB cells treated with DFMO.
